PSP2 (SGD:S000004479)
GO-CAM causal activity model. Organism: Saccharomyces cerevisiae S288C.

Annotated activities:
- PSP2 has mRNA binding [PMID 23222640]
- PSP2 has no recorded biological process [GO_REF:0000015]
Other statements:
- PSP2 (located in P-body) [PMID 23222640]
- PSP2 (located in cytoplasm) [PMID 14562095]